# obesity, hyperphagic

Organism: Mus musculus
Source: PhosphoSitePlus disease-associated sites

Proteins with increased modification (4):
- Sirt1 (sirtuin 1): S46-p increased (obese mice); PMID 21540183
- Th (tyrosine hydroxylase): S40-p increased (ob/ob mice); PMID 16982425
- Rps6kb1 (ribosomal protein S6 kinase B1): T412-p increased (ob/ob mice); PMID 18952604
- Irs1 (insulin receptor substrate 1): S1097-p increased (ob/ob mice); S265-p increased (ob/ob mice); S302-p increased (ob/ob mice); S632-p increased (ob/ob mice); PMID 18952604

Proteins with decreased modification (1):
- Pparg (peroxisome proliferator activated receptor gamma): S112-p decreased; PMID 18204460

Proteins with other changes (1):
- Lepr (leptin receptor): Y985-p ; PMID 20086094
